MNXR111489: R07906

Reaction: Malvidin-3-(p-coumaroyl)-rutinoside-5-glucoside = Petunidin-3-(p-coumaroyl)-rutinoside-5-glucoside
Not balanced or not checked.
Compounds:
- Malvidin-3-(p-coumaroyl)-rutinoside-5-glucoside (MNXM64315; chebi:80432), C44H51O23, charge 1, SMILES COC1=CC(C2=[O+]C3=CC(O)=CC(O[C@@H]4O[C@H](CO)[C@@H](O)[C@H](O)[C@H]4O)=C3C=C2O[C@@H]2O[C@H](CO[C@@H]3O[C@@H](C)[C@H](OC(=O)/C=C/C4=CC=C(O)C=C4)[C@@H](O)[C@H]3O)[C@@H](O)[C@H](O)[C@H]2O)=CC(OC)=C1O
- Petunidin-3-(p-coumaroyl)-rutinoside-5-glucoside (MNXM73434; chebi:80431), C43H49O23, charge 1, SMILES COC1=C(O)C(O)=CC(C2=[O+]C3=CC(O)=CC(O[C@@H]4O[C@H](CO)[C@@H](O)[C@H](O)[C@H]4O)=C3C=C2O[C@@H]2O[C@H](CO[C@@H]3O[C@@H](C)[C@H](OC(=O)/C=C/C4=CC=C(O)C=C4)[C@@H](O)[C@H]3O)[C@@H](O)[C@H](O)[C@H]2O)=C1
EC numbers: 2.1.1.-

The same reaction in each source database:
- KEGG R07906: Petunidin-3-(p-coumaroyl)-rutinoside-5-glucoside <=> Malvidin-3-(p-coumaroyl)-rutinoside-5-glucoside
- ModelSEED rxn07696 (R07906): Petunidin-3-(p-coumaroyl)-rutinoside-5-glucoside = Malvidin-3-(p-coumaroyl)-rutinoside-5-glucoside
